SynGO synapse annotation of Ppp2ca
GO-CAM causal activity model. Organism: Mus musculus.
Rationale: Figure 3A. (A) Analysis of protein phosphatases PP1, PP2A and Anp32e / Cpd1 was performed by Western blotting assays in homogenates and synaptic fractions at P7, P12 and P17. The homogenate and the synaptic fraction contain similar amounts of PP2Ac or PP1c catalytic subunits at all stages studied. Subcellular fractionation was performed from adult murine brains and cerebella. 13/11/2017 Pim - Auhtors use the term PP2A, and show the localization of this protein complex with a PP2Ac antibody. - Authors also show localization to dendrites via IF (Fig.6). Experimental description: Wild-type C57BL / 6J (Rora+ / Rora+), from Jackson Laboratories (Bar Harbor, ME, USA) P7, P12, P17

Annotated activities:
1. activity of Ppp2ca [PMID 16420440]
   occurs in: synapse (part of brain) [PMID 16420440]
2. activity of Ppp2ca [PMID 16420440]
   occurs in: synapse (part of cerebellum) [PMID 16420440]

Gene products: Ppp2ca